OPN1SW (Homo sapiens): relations recorded in Comparative Toxicogenomics Database

OPN1SW is affected by Resveratrol [PMID 23557933]; aristolochic acid A [PMID 33212167]; disodium selenite [PMID 18175754]; ethylparaben [PMID 37690743]; trichostatin A [PMID 24935251]; urethane [PMID 28818685]; valproic acid [PMID 24383497].